HOXB9: innate immunity interactions
Curated in InnateDB. Organism: Homo sapiens.

- HOXB9 physically interacts with Crebbp (physical interaction). pull down, PMID 11585930